MNXR163265: Teichoic acid D-alanyltransferase

Reaction: (Rbo-P)40-[2-(alphaGlcNac)-Rbo-P]-Gro-P-Gro-P-ManNAc-GlcNAc-PP-undecaprenol (MNXM1092475) [side 1] + 20 2-O-D-alanyl-1-O-phosphatidylglycerol (MNXM1093949) [side 1] = WTA40r ala (MNXM1092477) [side 2] + 20 L-1-phosphatidyl-sn-glycerol (MRSA) (MNXM1093948) [side 1]
Not balanced or not checked. Transport between compartments.
Compounds:
- (Rbo-P)40-[2-(alphaGlcNac)-Rbo-P]-Gro-P-Gro-P-ManNAc-GlcNAc-PP-undecaprenol (MNXM1092475; biggM:WTA40r)
- 2-O-D-alanyl-1-O-phosphatidylglycerol (MNXM1093949; biggM:pg_MRSA_ala)
- WTA40r ala (MNXM1092477; biggM:WTA40r_ala)
- L-1-phosphatidyl-sn-glycerol (MRSA) (MNXM1093948; biggM:pg_MRSA)

The same reaction in each source database:
- BiGG WTAAT (Teichoic acid D-alanyltransferase): WTA40r_ala [w] + 20 L-1-phosphatidyl-sn-glycerol (MRSA) [cytosol] = (Rbo-P)40-[2-(alphaGlcNac)-Rbo-P]-Gro-P-Gro-P-ManNAc-GlcNAc-PP-undecaprenol [cytosol] + 20 2-O-D-alanyl-1-O-phosphatidylglycerol [cytosol]
